# RB1
Organism: Homo sapiens
Identifier: P06400
Protein name: Retinoblastoma-associated protein

Regulation collected from pathway and interaction resources:
- CDK4 (Cyclin-dependent kinase 4) inhibits (majority of sources) or activates RB1 [ACSN, BioGRID, CancerCellMap, HINT, HPRD, HPRD-phos, KEGG, KEGG-MEDICUS, PhosphoPoint, PhosphoSite, REACH, RLIMS-P, SIGNOR, SPIKE, Sparser, Wang, dbPTM, iPTMnet, phosphoELM; PMID 10385618, 10498883, 10778858, 11520855, 15279786, 16236519, 17303408, 17660363, 18590585, 18786381, 19075565, 20068082, 7575488, 7736585, 9190208, 9315635, 9425340, 9736735, 10202152, 9380698, 10486249, 11287611, 11306463, 11900540, 11971966, 12190313, 12509456, 12519773, 12676926, 12949733, 15003538, 15147269, 15169570, 15241418, 15695403, 15922743, 15998794, 16205633, 16878158, 16962592, 16985050, 17015477, 17053782, 17873913, 19225156, 19556892, 19767775, 22094256, 23543736, 30833542, 8449399, 8647086, 8756624, 8867812, 9003781, 9139732, 9199321, 9464540, 11254678, 16326706, 18669648, 19651622, 19664994, 20068231, 8626527, 10962560, 11641415, 11746527, 11773438, 14676836, 15489884, 16936279, 17363486, 17478427, 17621266, 18583321, 21880723, 23429262, 25803170, 26203195, 31615938, 34103301, 34158578, 34728216, 10210318, 10359571, 12591091, 12657252, 15081408, 15809340, 18981099, 19262748, 19551155, 21705135, 22263797, 23336272, 23981302, 24361483, 25675863, 27430527, 27708221, 27811360, 27862183, 28249908, 30519351, 30765874, 31727874, 33533922, 14627988, 16189514, 17045206, 16360038, 19690332, 9010227]
- E2F1 (Transcription factor E2F1) activates or inhibits RB1 [BioGRID, Cui2007, DIP, ELM, HINT, HPRD, InnateDB, IntAct, KEGG, LMPID, Lit-BM-17, SPIKE, Wang; PMID 10393912, 11713253, 12963846, 15670817, 16249186, 16496386, 18216119, 22768064, 36820913, 8346196, 9553123, 12598654, 23472054, 7739537, 8255752, 8657117, 8816798, 12502741, 27567532, 8413249, 10523633, 10869426, 10891495, 11090181, 11583618, 1388726, 1531040, 15485920, 15619620, 15949438, 16360038, 16374512, 1638634, 17380128, 19249677, 20839231, 20871633, 21085491, 25257171, 28074012, 28542143, 29521627, 34591612, 34591642, 7828850, 8230483, 8449399, 8458319, 8816797, 8896460, 9125176, 9219533, 9315635, 9400991, 9422723, 9632788, 39938803, 10207050, 10499802, 11839806, 12096339, 12397079, 12947005, 15485814, 15837424, 16766265, 18391203, 19058874, 19477924, 22078878, 23001041, 7958924, 8626527, 9468140, 9501179, 17145710]
- CDK2 (Cyclin-dependent kinase 2) inhibits (majority of sources) or activates RB1 [ACSN, BioGRID, Cui2007, HINT, HPRD, HPRD-phos, IntAct, NetPath, NetworKIN, PhosphoPoint, PhosphoSite, REACH, RLIMS-P, SIGNOR, SPIKE, Sparser, Wang, dbPTM, iPTMnet, phosphoELM; PMID 11420722, 12006580, 15279786, 17303408, 17660363, 18590585, 7575488, 9315635, 15173007, 15811853, 21697511, 10486249, 10499802, 10938106, 11306463, 11433299, 12190313, 12361598, 12676926, 12800980, 12970441, 14681231, 15003538, 15241418, 15828833, 16314512, 16878158, 17254966, 19225156, 20871633, 8626527, 8647086, 8756624, 8943373, 9029153, 9053846, 9139732, 9190208, 9199321, 9258347, 9885575, 10207050, 1756735, 18669648, 19413330, 19651622, 19664994, 20058876, 20068231, 16326706, 17570479, 10542199, 17380128, 27507850, 11777937, 15530855, 15941859, 18692063, 19262748, 19638577, 22263797, 23160093, 23437375, 24466208, 26148348, 26581405, 27862183, 28806746, 29330290, 32338437, 21902831, 14627988, 16189514, 20418918, 9010227]
- CCND1 (G1/S-specific cyclin-D1) inhibits (majority of sources) or activates RB1 [ACSN, BioGRID, CancerCellMap, Cui2007, ELM, HINT, HPRD, REACH, SIGNOR, Sparser, Wang; PMID 10385618, 10498883, 10778858, 11520855, 15279786, 16236519, 17303408, 17660363, 18590585, 18786381, 19075565, 20068082, 7575488, 7736585, 9190208, 9315635, 9425340, 9736735, 8490963, 9380698, 19237565, 10486249, 10491434, 11126356, 11593423, 12676926, 15485920, 15681588, 21242975, 31217276, 8449399, 8647086, 8662825, 8867812, 9003781, 9139732, 9178893, 9823309, 23336272, 26121043, 26225123, 27430527, 27507850, 30519351, 30765874]
- CDK6 (Cyclin-dependent kinase 6) inhibits (majority of sources) or activates RB1 [ACSN, CancerCellMap, Cui2007, DIP, HINT, HPRD, KEGG-MEDICUS, PhosphoPoint, PhosphoSite, REACH, RLIMS-P, SIGNOR, SPIKE, Sparser, Wang, dbPTM, iPTMnet, phosphoELM; PMID 10385618, 10498883, 10778858, 11520855, 15279786, 16236519, 17303408, 17660363, 18590585, 18786381, 19075565, 20068082, 7575488, 7736585, 9190208, 9315635, 9425340, 9736735, 9380698, 8822197, 10486249, 10491434, 14627988, 16878158, 16985050, 22094256, 7629134, 9199321, 9885575, 15809340, 16107892, 9139732, 15081408, 21705135, 25549286, 25675863, 27507850, 27811360, 29372101, 29408328, 30123094, 16360038, 19413330, 19690332]
- CCND2 (G1/S-specific cyclin-D2) inhibits (majority of sources) or activates RB1 [ACSN, Cui2007, ELM, HINT, HPRD, HPRD-phos, PhosphoSite, REACH, Wang, iPTMnet; PMID 10385618, 10498883, 10778858, 11520855, 15279786, 16236519, 17303408, 17660363, 18590585, 18786381, 19075565, 20068082, 7575488, 7736585, 9190208, 9315635, 9425340, 9736735, 8343202, 8449399, 10049762, 9178893, 9823309, 9885575, 11254678, 16326706, 19651622, 9003781, 30300583]
- CDK1 (Cyclin-dependent kinase 1) inhibits (majority of sources) or activates RB1 [ACSN, BioGRID, ELM, HINT, HPRD, HPRD-phos, NetPath, PhosphoPoint, PhosphoSite, REACH, RLIMS-P, SIGNOR, SPIKE, Wang, dbPTM, iPTMnet, phosphoELM; PMID 15279786, 17303408, 17660363, 18590585, 7575488, 1756735, 11306463, 12361598, 8626527, 9053846, 9258347, 9315635, 9885575, 18669648, 19651622, 19664994, 19664995, 20058876, 20068231, 92097548, 10542199, 21249227, 15084261, 18220336, 19413330, 19690332]
- CCND3 (G1/S-specific cyclin-D3) inhibits (majority of sources) or activates RB1 [ACSN, BioGRID, Cui2007, ELM, HINT, Lit-BM-17, Wang; PMID 10385618, 10498883, 10778858, 11520855, 15279786, 16236519, 17303408, 17660363, 18590585, 18786381, 19075565, 20068082, 7575488, 7736585, 9190208, 9315635, 9425340, 9736735, 17972097, 8343202, 8449399, 9003773, 16782892]
- CDKN1A (Cyclin-dependent kinase inhibitor 1) inhibits RB1 [ACSN, HPRD, REACH, Wang; PMID 10385618, 10498883, 10778858, 11520855, 15279786, 16236519, 17303408, 17660363, 18590585, 18786381, 19075565, 20068082, 7575488, 7736585, 9190208, 9315635, 9425340, 9736735, 10486249, 17556661, 21430070]
- CCNE1 (G1/S-specific cyclin-E1) activates (majority of sources) or inhibits RB1 [ACSN, Cui2007, HINT, Wang; PMID 11420722, 12006580, 15279786, 17303408, 17660363, 18590585, 7575488, 9315635, 10359664, 10486249, 10499802, 12676926, 8647086, 9053846, 9139732, 9190208, 9885575]
- MAPK14 (Mitogen-activated protein kinase 14) inhibits (majority of sources) or activates RB1 [Cui2007, HINT, HPRD, IntAct, NetworKIN, PhosphoSite, SIGNOR, SPIKE, Wang, iPTMnet; PMID 16945434, 17380128, 20871633, 17570479, 11439341, 15355984, 1756735, 17599043, 17996702, 20223825, 22279936, 22895174, 27642049, 33219128, 33419772, 9190208]
- PPP1CA (Serine/threonine-protein phosphatase PP1-alpha catalytic subunit) activates RB1 [ACSN, BioGRID, DEPOD, DIP, ELM, HINT, HPRD, IntAct, KEGG, LMPID, Lit-BM-17, SPIKE; PMID 10773440, 8380224, 9315635, 10889204, 8380637, 8384581, 20694007, 12434308, 17274640, 17008050, 12202491, 16189514]
- MDM2 (E3 ubiquitin-protein ligase Mdm2) inhibits (majority of sources) or activates RB1 [BioGRID, HINT, HPRD, IntAct, KEGG, REACH, SIGNOR, SPIKE, Wang; PMID 10078201, 21990374, 33185004, 11433299, 15577944, 16374512, 20871633, 25703327, 7791904, 9003773, 28615518]
- CCNA2 (Cyclin-A2) inhibits RB1 [HINT, LMPID, RLIMS-P, Wang; PMID 10486249, 12501191, 12676926, 8626527, 8647086, 9053846, 9190208, 9885575, 9891042, 9139732]
- CCNE2 (G1/S-specific cyclin-E2) activates RB1 [ACSN, Sparser, Wang; PMID 11420722, 12006580, 15279786, 17303408, 17660363, 18590585, 7575488, 9315635, 19638577]
- CCNA1 (Cyclin-A1) activates RB1 [ACSN, HINT, HPRD, SPIKE, Wang; PMID 15279786, 17303408, 17660363, 18590585, 7575488, 10022926, 9139732, 16189514]
- CDK3 (Cyclin-dependent kinase 3) inhibits (majority of sources) or activates RB1 [ACSN, HINT, HPRD, PhosphoSite, REACH, SIGNOR, Wang, dbPTM, iPTMnet, phosphoELM; PMID 15838516, 15084261, 9190208, 19118012, 26832662, 1756735, 18669648, 19690332]
- PPP2CA (Serine/threonine-protein phosphatase 2A catalytic subunit alpha isoform) activates RB1 [ACSN, SIGNOR, Wang; PMID 10921877, 12370081, 16885030, 16916641, 19890961, 21159657, 21376459, 10702384]
- PPP2R3B (Serine/threonine-protein phosphatase 2A regulatory subunit B'' subunit beta) activates RB1 [ACSN, Wang; PMID 10921877, 12370081, 16885030, 16916641, 19890961, 21159657, 21376459]
- RAF1 (RAF proto-oncogene serine/threonine-protein kinase) inhibits (majority of sources) or activates RB1 [BioGRID, HINT, HPRD, InnateDB, KEGG, KEGG-MEDICUS, Lit-BM-17, PhosphoPoint, SIGNOR, SPIKE, Wang; PMID 21139044, 10523633, 15485920, 9819434, 10486249, 19058874, 16189514]
- ABL1 (Tyrosine-protein kinase ABL1) inhibits RB1 [BioGRID, Cui2007, HINT, HPRD, KEGG, PhosphoPoint, PhosphoSite, REACH, SIGNOR, SPIKE, Wang, iPTMnet; PMID 9071815, 7828850, 8242749, 8626527, 16158058, 20841568]
- PPP1CB (Serine/threonine-protein phosphatase PP1-beta catalytic subunit) acts on RB1 [ACSN, DEPOD, HPRD; PMID 10773440, 8380224, 9315635, 8380637, 17274640]
- PPP1CC (Serine/threonine-protein phosphatase PP1-gamma catalytic subunit) acts on RB1 [ACSN, DEPOD, HPRD; PMID 10773440, 8380224, 9315635, 8380637, 17274640]
- TAF1 (Transcription initiation factor TFIID subunit 1) acts on RB1 [DIP, HINT, HPRD, Lit-BM-17, PhosphoPoint, SPIKE; PMID 7724524, 11126356, 9242374, 9858607, 16713569]
- ARID4A (AT-rich interactive domain-containing protein 4A) inhibits RB1 [DIP, ELM, LMPID, SPIKE, Wang; PMID 8414517, 1857421, 35716663, 10490602]
- CASP3 (Caspase-3) inhibits RB1 [ACSN, CA1, Cui2007, ELM, HINT, HPRD; PMID 9092486, 10822366, 11420704, 15735701]
- CDK9 (Cyclin-dependent kinase 9) activates RB1 [HINT, HPRD, PhosphoPoint, PhosphoSite, SPIKE, Wang, iPTMnet, phosphoELM; PMID 12037672, 8170997, 8870681, 9258347]
- PPP1R10 (Serine/threonine-protein phosphatase 1 regulatory subunit 10) acts on RB1 [ACSN, REACH; PMID 10773440, 8380224, 9315635, 25483096]
- PPP1R26 (Protein phosphatase 1 regulatory subunit 26) acts on RB1 [ACSN, ELM; PMID 10773440, 8380224, 9315635, 26442585]
- TFDP2 (Transcription factor Dp-2) activates RB1 [DIP, HINT, Wang; PMID 7739537, 16360038, 33961781, 34591612]
- TP53 (Cellular tumor antigen p53) activates RB1 [HINT, SPIKE, Wang; PMID 20871633, 34591642, 8083962, 18431400]
- AURKB (Aurora kinase B) activates RB1 [HPRD, PhosphoSite, REACH, SPIKE, Sparser, iPTMnet; PMID 27496133, 27933271, 19225156]
- CHEK2 (Serine/threonine-protein kinase Chk2) activates RB1 [HPRD, IntAct, PhosphoSite, REACH, SIGNOR, SPIKE, dbPTM, iPTMnet, phosphoELM; PMID 17380128, 18650841, 24466208]
- EP300 (Histone acetyltransferase p300) activates RB1 [HINT, HPRD, Wang, iPTMnet; PMID 11433299, 15286281, 17620057]
- MORF4L1 (Mortality factor 4-like protein 1) inhibits RB1 [HPRD, SPIKE, Wang; PMID 11500496, 12397079, 16189514]
- TFDP1 (Transcription factor Dp-1) activates RB1 [DIP, HINT, Wang; PMID 7739537, 16360038, 34591612]
- TGM2 (Protein-glutamine gamma-glutamyltransferase 2) activates RB1 [HPRD, REACH, RLIMS-P, SPIKE, Wang; PMID 9315663, 17478427, 16189514]
- ATF2 (Cyclic AMP-dependent transcription factor ATF-2) activates RB1 [BioGRID, HINT, HPRD, SPIKE, Wang; PMID 1641004, 11566021]
- BRAF (Serine/threonine-protein kinase B-raf) acts on RB1 [InnateDB, REACH; PMID 15485920, 29112787]
- CCND1+CDK4 complex inhibits (majority of sources) or activates RB1 [KEGG-MEDICUS, SIGNOR; PMID 23336272, 9139732]
- CDK5 (Cyclin-dependent kinase 5) inhibits RB1 [HPRD, PhosphoSite, REACH, SIGNOR, Sparser, iPTMnet, phosphoELM; PMID 15741232, 21504794]
- CDKN2A (Tumor suppressor ARF) activates (majority of sources) or inhibits RB1 [Cui2007, REACH, Wang; PMID 17475325, 28892048]
- CDKN2A (Cyclin-dependent kinase inhibitor 2A) activates (majority of sources) or inhibits RB1 [Cui2007, REACH, Wang; PMID 17475325, 28892048]
- FRK (Tyrosine-protein kinase FRK) acts on RB1 [HPRD, PhosphoPoint, SPIKE; PMID 7664264, 16189514]
- MAPK9 (Mitogen-activated protein kinase 9) acts on RB1 [HPRD, PhosphoPoint, SPIKE; PMID 11566021, 16189514]
- PRKCB (Protein kinase C beta type) activates RB1 [HPRD, PhosphoPoint, REACH, Sparser, Wang, iPTMnet; PMID 11805327, 29088742]
- SKP2 (S-phase kinase-associated protein 2) activates RB1 [HPRD, KEGG-MEDICUS, REACH; PMID 15469821, 28176922]
- SMYD2 (N-lysine methyltransferase SMYD2) acts on RB1 [REACH, dbPTM; PMID 22787429, 20870719]
- ACTL6A+ACTL6B+ARID1A+ARID1B+ARID2+PBRM1+SMARCA2+SMARCA4+SMARCB1+SMARCC1+SMARCC2+SMARCD1+SMARCD2+SMARCD3+SMARCE1 complex activates RB1 [SPIKE; PMID 14964309]
- CCNA2+CDK2 complex inhibits (majority of sources) or activates RB1 [KEGG-MEDICUS, SIGNOR; PMID 9139732]
- CCNC+CDK3 complex inhibits RB1 [SIGNOR; PMID 15084261]
- CCNE2+CDK2 complex inhibits (majority of sources) or activates RB1 [KEGG-MEDICUS, SIGNOR; PMID 10207050]
- CCNT1+CCNT2+CDK9 complex activates RB1 [SPIKE; PMID 12037672]
- CDK16 (Cyclin-dependent kinase 16) acts on RB1 [HPRD, PhosphoSite, REACH, phosphoELM; PMID 29112787]
- CDK18 (Cyclin-dependent kinase 18) acts on RB1 [HPRD, PhosphoSite, SIGNOR, phosphoELM; PMID 28361970]
- CDKL1 (Cyclin-dependent kinase-like 1) activates RB1 [SIGNOR; PMID 28352193]
- CHEK1 (Serine/threonine-protein kinase Chk1) activates RB1 [HPRD, PhosphoSite, SIGNOR, SPIKE, dbPTM, iPTMnet, phosphoELM; PMID 17380128]
- CTDSPL (CTD small phosphatase-like protein) activates RB1 [DEPOD, SIGNOR; PMID 15051889]
- KDM6A (Lysine-specific demethylase 6A) activates RB1 [SPIKE; PMID 20123895]
- MAPK1 (Mitogen-activated protein kinase 1) acts on RB1 [HPRD, PhosphoPoint; PMID 15489336]
- PRKAA1 (5'-AMP-activated protein kinase catalytic subunit alpha-1) inhibits RB1 [SIGNOR, iPTMnet; PMID 19217427]
- PRKAG2 (5'-AMP-activated protein kinase subunit gamma-2) acts on RB1 [SIGNOR; PMID 19217427]
- PRMT2 (Protein arginine N-methyltransferase 2) inhibits RB1 [HPRD, Wang; PMID 16616919]
- TLX1 (T-cell leukemia homeobox protein 1) inhibits RB1 [SIGNOR; PMID 15897879]
- TRIM27 (Zinc finger protein RFP) inhibits RB1 [HPRD, Lit-BM-17, Wang; PMID 15837424]
- YY1 (Transcriptional repressor protein YY1) acts on RB1 [SPIKE; PMID 11118439]
- Signalling regulators without a cited paper, each activates RB1: AKT1, CREBBP, DNAJA3, PCNA, RB1CC1, SIRT1, TGFB1 [Wang]; CCNA1+CDK2, CCND1+CDK6, CCND2+CDK4, CCND2+CDK6, CCND3+CDK4, CCND3+CDK6, CCNE1+CDK2, PSMC1 [KEGG-MEDICUS]
- Signalling regulators without a cited paper, each inhibits RB1: APC, DUSP1, HINFP, HMGA1, SMAD7, VEGFA [Wang]
- Signalling regulators without a cited paper, each acts on RB1: BRD2 [PhosphoPoint]; CDK10, CDK11B, CDK12, CDK13, CDK17, CDK19, CDK20, CDK8 [HPRD, PhosphoSite, phosphoELM]; CDK7 [HPRD, PhosphoSite, REACH, phosphoELM]; PRKACA [HPRD, PhosphoSite, iPTMnet]
- TP53 (Cellular tumor antigen p53) represses transcription of RB1 [DoRothEA-A, DoRothEA-reviews, ExTRI, FANTOM4, GEREDB, HTRI, HTRIdb, NTNU.Curated, ORegAnno, RegNetwork, TFactS, TRED, TRRUST, DoRothEA confidence A; PMID 10029406, 11121443, 11244564, 11818069, 11850820, 12444079, 12749855, 15618023, 15827088, 1608930, 16931621, 21496227, 22729911, 22894933, 23474762, 8119988, 8270002, 8355507, 8720930, 8845569, 9774636]
- E2F1 (Transcription factor E2F1) induces transcription of RB1 [DoRothEA-A, ENCODE-proximal, ExTRI, FANTOM4, NTNU.Curated, ORegAnno, PAZAR, Pavlidis2021, RegNetwork, TFactS, TRED, TRRUST, DoRothEA confidence A; PMID 10490838, 11268000, 11533237, 11818069, 14627987, 14681231, 15016799, 15618023, 15985428, 16081466, 16188218, 16230367, 16601104, 16738312, 18583990, 8264596]
- SP1 (Transcription factor Sp1) induces transcription of RB1 [DoRothEA-A, ExTRI, ORegAnno, PAZAR, DoRothEA confidence A; PMID 12760745, 15618023, 1588949, 17384411, 18801742, 21465530, 7896792, 8007947]
- MYOD1 (Myoblast determination protein 1) induces transcription of RB1 [ExTRI, GEREDB, Pavlidis2021, SIGNOR; PMID 10373569, 10601020, 10801445, 12665587, 16936743, 20053773, 7970718]
- DNMT1 (DNA (cytosine-5)-methyltransferase 1) represses transcription of RB1 [ExTRI, TRRUST, DoRothEA confidence D; PMID 11420729, 11847125, 16616919, 17575144, 17934516]
- RB1CC1 (RB1-inducible coiled-coil protein 1) induces transcription of RB1 [TRRUST; PMID 12095676, 14533007, 20614030]
- ATF2 (Cyclic AMP-dependent transcription factor ATF-2) induces transcription of RB1 [ARACNe-GTEx, DoRothEA-A, FANTOM4, GEREDB, ORegAnno, RegNetwork, TRED, DoRothEA confidence A; PMID 15618023, 18638549]
- E2F4 (Transcription factor E2F4) represses transcription of RB1 [DoRothEA-A, ExTRI, HTRIdb, NTNU.Curated, PAZAR, Pavlidis2021, RegNetwork, TRED, DoRothEA confidence A; PMID 16738312, 17531812]
- FOSB+JUN complex induces transcription of RB1 [ExTRI, NTNU.Curated; PMID 7872673, 8476221]
- FOSB+JUNB complex induces transcription of RB1 [ExTRI, NTNU.Curated; PMID 7872673, 8476221]
- FOSB+JUND complex induces transcription of RB1 [ExTRI, NTNU.Curated; PMID 7872673, 8476221]
- FOSL1+JUN complex induces transcription of RB1 [ExTRI, NTNU.Curated; PMID 7872673, 8476221]
- FOSL1+JUNB complex induces transcription of RB1 [ExTRI, NTNU.Curated; PMID 7872673, 8476221]
- FOSL1+JUND complex induces transcription of RB1 [ExTRI, NTNU.Curated; PMID 7872673, 8476221]
- FOSL2+JUN complex induces transcription of RB1 [ExTRI, NTNU.Curated; PMID 7872673, 8476221]
- FOSL2+JUNB complex induces transcription of RB1 [ExTRI, NTNU.Curated; PMID 7872673, 8476221]
- FOSL2+JUND complex induces transcription of RB1 [ExTRI, NTNU.Curated; PMID 7872673, 8476221]
- FOS+JUN complex induces transcription of RB1 [ExTRI, NTNU.Curated; PMID 7872673, 8476221]
- FOS+JUNB complex induces transcription of RB1 [ExTRI, NTNU.Curated; PMID 7872673, 8476221]
- FOS+JUND complex induces transcription of RB1 [ExTRI, NTNU.Curated; PMID 7872673, 8476221]
- GABPA (GA-binding protein alpha chain) induces transcription of RB1 [ARACNe-GTEx, ExTRI, FANTOM4, ORegAnno, DoRothEA confidence D; PMID 16738312, 15618023]
- JUN complex induces transcription of RB1 [ExTRI, NTNU.Curated; PMID 7872673, 8476221]
- JUNB complex induces transcription of RB1 [ExTRI, NTNU.Curated; PMID 7872673, 8476221]
- JUNB+JUND complex induces transcription of RB1 [ExTRI, NTNU.Curated; PMID 7872673, 8476221]
- JUND complex induces transcription of RB1 [ExTRI, NTNU.Curated; PMID 7872673, 8476221]
- JUN+JUNB complex induces transcription of RB1 [ExTRI, NTNU.Curated; PMID 7872673, 8476221]
- JUN+JUND complex induces transcription of RB1 [ExTRI, NTNU.Curated; PMID 7872673, 8476221]
- STAT3 (Signal transducer and activator of transcription 3) represses transcription of RB1 [ExTRI, Pavlidis2021; PMID 15677471, 23874455]
- AR (Androgen receptor) regulates transcription of RB1 [HTRIdb; PMID 20610535]
- BDP1 (Transcription factor TFIIIB component B'' homolog) regulates transcription of RB1 [TRRUST; PMID 12734418]
- CREB1 (Cyclic AMP-responsive element-binding protein 1) induces transcription of RB1 [ExTRI, NTNU.Curated; PMID 12665587]
- CTNNB1 (Catenin beta-1) represses transcription of RB1 [TRRUST; PMID 16628468]
- EGR1 (Early growth response protein 1) induces transcription of RB1 [ExTRI, NTNU.Curated, RegNetwork, TRED, DoRothEA confidence D; PMID 8242609]
- FOS (Protein c-Fos) induces transcription of RB1 [ExTRI, NTNU.Curated; PMID 7872673]
- FOXP3 (Forkhead box protein P3) regulates transcription of RB1 [HTRIdb; PMID 20554955]
- GABPB1 (GA-binding protein subunit beta-1) regulates transcription of RB1 [ORegAnno; PMID 15618023]
- JUN (Transcription factor Jun) induces transcription of RB1 [FANTOM4, NTNU.Curated, DoRothEA confidence D; PMID 8476221]
- KAT2B (Histone acetyltransferase KAT2B) induces transcription of RB1 [TRRUST; PMID 19525977]
- PAX5 (Paired box protein Pax-5) induces transcription of RB1 [ExTRI, TRRUST, DoRothEA confidence D; PMID 10197586]
- PPARG (Peroxisome proliferator-activated receptor gamma) induces transcription of RB1 [NTNU.Curated; PMID 22472882]
- RB1 (Retinoblastoma-associated protein) represses transcription of RB1 [TRRUST; PMID 8264596]
- TFDP1 (Transcription factor Dp-1) induces transcription of RB1 [ExTRI, NTNU.Curated; PMID 8361753]
- UHRF1 (E3 ubiquitin-protein ligase UHRF1) induces transcription of RB1 [HTRIdb, TRRUST; PMID 16007129]
- YY1 (Transcriptional repressor protein YY1) induces transcription of RB1 [ExTRI, FANTOM4, NTNU.Curated, DoRothEA confidence D; PMID 15966902]
- Transcription factors without a cited paper, each regulates transcription of RB1: CEBPA [PAZAR, RegNetwork, TRED, DoRothEA confidence A]
- hsa-miR-106a targets the mRNA of RB1 [miRTarBase, miRecords, ncRDeathDB; PMID 20643754, 20889678, 16461460, 20428827, 21763111]
- hsa-miR-106b targets the mRNA of RB1 [miRTarBase; PMID 21283765, 21819631, 24292682]
- hsa-miR-192-5p targets the mRNA of RB1 [miRTarBase, miRecords, ncRDeathDB; PMID 21511813, 24012720, 35969010]
- hsa-miR-106a-3p targets the mRNA of RB1 [ncRDeathDB; PMID 20428827, 21763111]
- hsa-miR-26a-5p targets the mRNA of RB1 [miRTarBase; PMID 20080666, 23108995]
- hsa-miR-335 targets the mRNA of RB1 [miRTarBase; PMID 20713524, 22886530]
- hsa-miR-132 targets the mRNA of RB1 [miRTarBase; PMID 21329664]
- hsa-miR-17-5p targets the mRNA of RB1 [miRTarBase; PMID 21283765]
- hsa-miR-192* targets the mRNA of RB1 [ncRDeathDB; PMID 21511813]
- hsa-miR-20;hsa-miR-20a targets the mRNA of RB1 [miRTarBase; PMID 21283765]
- hsa-miR-20b-5p targets the mRNA of RB1 [miRTarBase; PMID 32622332]
- hsa-miR-21 targets the mRNA of RB1 [ncRDeathDB; PMID 21763111]
- hsa-miR-21* targets the mRNA of RB1 [ncRDeathDB; PMID 21763111]
- hsa-miR-212-3p targets the mRNA of RB1 [miRTarBase; PMID 21329664]
- hsa-miR-213;hsa-miR-181a* targets the mRNA of RB1 [miRTarBase; PMID 32591511]
- hsa-miR-215-5p targets the mRNA of RB1 [miRTarBase; PMID 23981575]
- hsa-miR-221 targets the mRNA of RB1 [miRTarBase; PMID 23630541]
- hsa-miR-26b-5p targets the mRNA of RB1 [miRTarBase; PMID 24027266]
- hsa-miR-519a-3p targets the mRNA of RB1 [miRTarBase; PMID 24752803]
- hsa-miR-602 targets the mRNA of RB1 [ncRDeathDB; PMID 20364114]
- hsa-miR-675 targets the mRNA of RB1 [miRTarBase, miRecords; PMID 19926638]
- Small molecules without a cited paper, each acts on RB1: 104741, 11707110, 135565082, 23725625, 24958200, 36314, 3902, 42611257, 444795, 44631912, 451668, 5284616, 5311, 5330286, 56649450, 60700, 66558664, 71731823 [CancerDrugsDB]
- Phosphorylation at Thr5 by CDK4 [HPRD, KEA, PhosphoSite; PMID 9139732]; CCND1 [SIGNOR; PMID 9139732]
- Phosphorylation at Ser230 by CDK2 [HPRD, KEA, PhosphoSite; PMID 10207050]
- Phosphorylation at Ser249 by CDK1 [HPRD, KEA, PhosphoSite, SIGNOR, dbPTM, phosphoELM; PMID 1756735, 18669648, 19651622, 19664994, 19664995, 20058876, 20068231, 92097548, 18220336, 19413330, 19690332]; CDK2 [HPRD, KEA, PhosphoSite, phosphoELM; PMID 17570479]; CDK4 [HPRD, PhosphoSite, SIGNOR, phosphoELM; PMID 15809340]; MAPK14 [KEA, PhosphoSite; PMID 17570479]; CDK3 [HPRD, PhosphoSite, phosphoELM]; CDK6 [HPRD, PhosphoSite, phosphoELM]; CDK5 [HPRD, PhosphoSite, phosphoELM]; CDK7 [HPRD, PhosphoSite, phosphoELM]; CDK18 [HPRD, PhosphoSite, phosphoELM]; CDK9 [HPRD, PhosphoSite, phosphoELM]; CDK10 [HPRD, PhosphoSite, phosphoELM]; CDK8 [HPRD, PhosphoSite, phosphoELM]; CDK19 [HPRD, PhosphoSite, phosphoELM]; CDK11B [HPRD, PhosphoSite, phosphoELM]; CDK13 [HPRD, PhosphoSite, phosphoELM]; CDK12 [HPRD, PhosphoSite, phosphoELM]; CDK16 [HPRD, PhosphoSite, phosphoELM]; CDK17 [HPRD, PhosphoSite, phosphoELM]; CDK20 [HPRD, PhosphoSite, phosphoELM]
- Phosphorylation at Thr252 by CDK1 [HPRD, KEA, PhosphoSite, RLIMS-P, SIGNOR, dbPTM, phosphoELM; PMID 1756735, 18669648, 20068231, 92097548, 18220336, 19690332]; CDK2 [HPRD, KEA, PhosphoSite, phosphoELM; PMID 17570479]; MAPK14 [KEA, PhosphoSite; PMID 17570479]; CDK3 [HPRD, PhosphoSite, phosphoELM]; CDK6 [HPRD, PhosphoSite, phosphoELM]; CDK4 [HPRD, PhosphoSite, phosphoELM]; CDK5 [HPRD, PhosphoSite, phosphoELM]; CDK7 [HPRD, PhosphoSite, phosphoELM]; CDK18 [HPRD, PhosphoSite, phosphoELM]; CDK9 [HPRD, PhosphoSite, phosphoELM]; CDK10 [HPRD, PhosphoSite, phosphoELM]; CDK8 [HPRD, PhosphoSite, phosphoELM]; CDK19 [HPRD, PhosphoSite, phosphoELM]; CDK11B [HPRD, PhosphoSite, phosphoELM]; CDK13 [HPRD, PhosphoSite, phosphoELM]; CDK12 [HPRD, PhosphoSite, phosphoELM]; CDK16 [HPRD, PhosphoSite, phosphoELM]; CDK17 [HPRD, PhosphoSite, phosphoELM]; CDK20 [HPRD, PhosphoSite, phosphoELM]
- Phosphorylation at Thr356 by CDK4 [HPRD, KEA, PhosphoSite, REACH, SIGNOR, phosphoELM; PMID 18669648, 9139732, 27507850]; CCND1 [HPRD, KEA, PhosphoSite, REACH, SIGNOR, phosphoELM; PMID 18669648, 9139732, 27507850]; CDK2 [HPRD, PhosphoSite, phosphoELM]; MAP3K13 [PhosphoSite]
- Phosphorylation at Thr373 by CDK1 [HPRD, KEA, PhosphoSite, SIGNOR, dbPTM, phosphoELM; PMID 1756735, 19651622, 18220336, 19690332]; CDK2 [HPRD, KEA, PhosphoSite, phosphoELM; PMID 17570479]; CDK3 [HPRD, PhosphoSite, phosphoELM]; CDK6 [HPRD, PhosphoSite, phosphoELM]; CDK4 [HPRD, PhosphoSite, phosphoELM]; CDK5 [HPRD, PhosphoSite, phosphoELM]; CDK7 [HPRD, PhosphoSite, phosphoELM]; MAP3K13 [PhosphoSite]; CDK18 [HPRD, PhosphoSite, phosphoELM]; CDK9 [HPRD, PhosphoSite, phosphoELM]; CDK10 [HPRD, PhosphoSite, phosphoELM]; CDK8 [HPRD, PhosphoSite, phosphoELM]; CDK19 [HPRD, PhosphoSite, phosphoELM]; CDK11B [HPRD, PhosphoSite, phosphoELM]; CDK13 [HPRD, PhosphoSite, phosphoELM]; CDK12 [HPRD, PhosphoSite, phosphoELM]; CDK16 [HPRD, PhosphoSite, phosphoELM]; CDK17 [HPRD, PhosphoSite, phosphoELM]; CDK20 [HPRD, PhosphoSite, phosphoELM]
- Phosphorylation at Ser567 by CDK2 [HPRD, KEA, PhosphoSite, REACH, Sparser, dbPTM; PMID 10207050, 11777937, 22263797, 10499802]; MAPK14 [HPRD, PhosphoSite, SIGNOR; PMID 20871633]
- Phosphorylation at Ser608 by CDK2 [HPRD, KEA, PhosphoSite, SIGNOR; PMID 10207050, 20068231]; CDK4 [HPRD, PhosphoSite, REACH, Sparser; PMID 15081408, 27811360]; CCNE2 [HPRD, KEA, PhosphoSite, SIGNOR; PMID 10207050, 20068231]; MAP3K13 [PhosphoSite]
- Phosphorylation at Ser612 by CDK2 [HPRD, KEA, PhosphoSite, REACH, RLIMS-P, Sparser, phosphoELM; PMID 10207050, 18669648, 20068231, 15941859, 17380128, 19638577, 23437375]; CHEK2 [HPRD, PhosphoSite, REACH, SIGNOR, dbPTM, phosphoELM; PMID 17380128, 18650841, 24466208]; CHEK1 [HPRD, PhosphoSite, REACH, SIGNOR, dbPTM, phosphoELM; PMID 17380128, 18650841, 24466208]; CDK6 [HPRD, PhosphoSite, phosphoELM]; CDK4 [HPRD, PhosphoSite, phosphoELM]; MAP3K13 [PhosphoSite]
- Phosphorylation at Ser780 by CDK4 [HPRD, KEA, PhosphoSite, REACH, RLIMS-P, SIGNOR, Sparser; PMID 11254678, 16326706, 19651622, 9003781, 10359571, 12657252, 18981099, 19551155, 21705135, 22263797, 23336272, 24361483, 26121043, 26225123, 27430527, 27708221, 27862183, 28249908, 30519351, 30765874, 31727874, 33533922]; CCND1 [HPRD, KEA, PhosphoSite, REACH, RLIMS-P, SIGNOR, Sparser; PMID 11254678, 16326706, 19651622, 9003781, 10359571, 12657252, 18981099, 19551155, 21705135, 22263797, 23336272, 24361483, 26121043, 26225123, 27430527, 27708221, 27862183, 28249908, 30519351, 30765874, 31727874, 33533922]; CCND2 [HPRD, KEA, PhosphoSite, REACH; PMID 11254678, 16326706, 19651622, 9003781, 30300583]; CDK6 [HPRD, PhosphoSite, REACH, Sparser; PMID 21705135, 25549286, 29372101, 29408328]; AURKB [HPRD, PhosphoSite, REACH, Sparser; PMID 27496133, 27933271]; CDK7 [PhosphoSite]; PRKACA [HPRD, PhosphoSite]; MAP3K13 [PhosphoSite]
- Phosphorylation at Ser788 by CDK4 [HPRD, KEA, PhosphoSite, SIGNOR; PMID 19651622, 19664994, 9139732]; CCND1 [HPRD, KEA, PhosphoSite, SIGNOR; PMID 19651622, 19664994, 9139732]; CDK6 [HPRD, PhosphoSite]; MAP3K13 [PhosphoSite]
- Phosphorylation at Ser795 by CDK4 [HPRD, KEA, PhosphoSite, REACH, RLIMS-P, SIGNOR, Sparser; PMID 19664994, 9190208, 10210318, 16936279, 19262748, 19551155, 23336272, 23981302, 27708221]; CDK2 [PhosphoSite, REACH, Sparser; PMID 15530855, 18692063, 19262748, 32338437]; CDK6 [HPRD, PhosphoSite, REACH; PMID 29372101, 30123094]; CCND1 [SIGNOR; PMID 23336272]; CDK5 [HPRD, PhosphoSite]; MAP3K13 [PhosphoSite]; CDK18 [PhosphoSite]; CDK9 [HPRD, PhosphoSite]
- Phosphorylation at Tyr805 by ABL1 [PhosphoSite, REACH, SIGNOR; PMID 16158058]
- Dephosphorylation at Ser807 by CTDSPL [DEPOD, SIGNOR; PMID 15051889]
- Phosphorylation at Ser807 by CDK1 [HPRD, KEA, PhosphoSite, REACH, SIGNOR, dbPTM, phosphoELM; PMID 1756735, 18669648, 19651622, 20058876, 20068231, 92097548, 19118012, 21249227, 26832662, 15084261, 19690332]; CDK3 [HPRD, KEA, PhosphoSite, REACH, SIGNOR, dbPTM, phosphoELM; PMID 1756735, 18669648, 19651622, 20058876, 20068231, 92097548, 19118012, 21249227, 26832662, 15084261, 19690332]; CDK2 [HPRD, KEA, PhosphoSite, REACH, phosphoELM; PMID 1756735, 18669648, 19651622, 20058876, 20068231, 16326706, 17570479, 26148348]; CDK4 [HPRD, PhosphoSite, REACH, phosphoELM; PMID 12591091, 25675863]; CDK6 [HPRD, PhosphoSite, REACH, phosphoELM; PMID 25675863]; CTDSPL [SIGNOR; PMID 15051889]; CDK5 [HPRD, PhosphoSite, phosphoELM]; CDK7 [HPRD, PhosphoSite, phosphoELM]; MAP3K13 [PhosphoSite]; CDK18 [HPRD, PhosphoSite, phosphoELM]; CDK9 [HPRD, PhosphoSite, phosphoELM]; CDK10 [HPRD, PhosphoSite, phosphoELM]; CDK8 [HPRD, PhosphoSite, phosphoELM]; CDK19 [HPRD, PhosphoSite, phosphoELM]; CDK11B [HPRD, PhosphoSite, phosphoELM]; CDK13 [HPRD, PhosphoSite, phosphoELM]; CDK12 [HPRD, PhosphoSite, phosphoELM]; CDK16 [HPRD, PhosphoSite, phosphoELM]; CDK17 [HPRD, PhosphoSite, phosphoELM]; CDK20 [HPRD, PhosphoSite, phosphoELM]
- Dephosphorylation at Ser811 by CTDSPL [DEPOD, SIGNOR; PMID 15051889]
- Phosphorylation at Ser811 by CDK1 [HPRD, KEA, PhosphoSite, REACH, SIGNOR, dbPTM, phosphoELM; PMID 1756735, 18669648, 19651622, 20068231, 92097548, 15084261, 19118012, 26832662, 19690332]; CDK3 [HPRD, KEA, PhosphoSite, REACH, SIGNOR, dbPTM, phosphoELM; PMID 1756735, 18669648, 19651622, 20068231, 92097548, 15084261, 19118012, 26832662, 19690332]; CDK2 [HPRD, KEA, PhosphoSite, REACH, phosphoELM; PMID 1756735, 18669648, 19651622, 20068231, 16326706, 17570479, 26148348, 28806746]; CDK6 [HPRD, PhosphoSite, REACH, SIGNOR, phosphoELM; PMID 15809340, 21705135, 25675863]; CDK4 [HPRD, PhosphoSite, REACH, SIGNOR, phosphoELM; PMID 12591091, 15809340, 25675863]; CTDSPL [SIGNOR; PMID 15051889]; PRKAG2 [SIGNOR; PMID 19217427]; PRKAG1 [SIGNOR; PMID 19217427]; PRKAG3 [SIGNOR; PMID 19217427]; PRKAA1 [SIGNOR; PMID 19217427]; PRKAB1 [SIGNOR; PMID 19217427]; PRKAB2 [SIGNOR; PMID 19217427]; PRKAA2 [SIGNOR; PMID 19217427]; CCNC [SIGNOR; PMID 15084261]; CDK5 [HPRD, PhosphoSite, SIGNOR, phosphoELM; PMID 15741232]; CDK7 [HPRD, PhosphoSite, phosphoELM]; MAP3K13 [PhosphoSite]; CDK18 [HPRD, PhosphoSite, phosphoELM]; CDK9 [HPRD, PhosphoSite, phosphoELM]; CDK10 [HPRD, PhosphoSite, phosphoELM]; CDK8 [HPRD, PhosphoSite, phosphoELM]; CDK19 [HPRD, PhosphoSite, phosphoELM]; CDK11B [HPRD, PhosphoSite, phosphoELM]; CDK13 [HPRD, PhosphoSite, phosphoELM]; CDK12 [HPRD, PhosphoSite, phosphoELM]; CDK16 [HPRD, PhosphoSite, phosphoELM]; CDK17 [HPRD, PhosphoSite, phosphoELM]; CDK20 [HPRD, PhosphoSite, phosphoELM]
- Phosphorylation at Thr821 by CDK2 [HPRD, KEA, PhosphoSite, REACH, RLIMS-P, SIGNOR, Sparser, phosphoELM; PMID 18669648, 19413330, 19651622, 19664994, 20068231, 8626527, 9139732, 9315635, 15941859, 23160093, 26581405, 28806746]; CCNA2 [HPRD, KEA, PhosphoSite, REACH, RLIMS-P, SIGNOR, Sparser, phosphoELM; PMID 18669648, 19413330, 19651622, 19664994, 20068231, 8626527, 9139732, 9315635, 15941859, 23160093, 26581405, 28806746]; CDK6 [HPRD, PhosphoSite, RLIMS-P, dbPTM, phosphoELM; PMID 15809340, 16360038, 19413330, 19690332]; MAP3K13 [PhosphoSite]
- Phosphorylation at Thr826 by CDK4 [HPRD, KEA, PhosphoSite, SIGNOR, dbPTM, phosphoELM; PMID 18669648, 19651622, 19664994, 20068231, 8626527, 9139732, 9315635, 15809340, 16360038, 19690332]; CCND1 [SIGNOR; PMID 9139732]; CDK2 [HPRD, PhosphoSite, phosphoELM]; CDK6 [HPRD, PhosphoSite, phosphoELM]; MAP3K13 [PhosphoSite]
- Phosphorylation at Ser838 by MAPK14 [PhosphoSite]
- Phosphorylation at Thr841 by MAPK14 [PhosphoSite]
- Methylation at Lys860 by SMYD2 [dbPTM; PMID 20870719]
- Binding partners, no direction known: AATF [HINT, HPRD, Lit-BM-17, SPIKE; PMID 10783144, 12450794, 16189514]; AHR [BioGRID, ELM, HINT, HPRD, LMPID, Lit-BM-17, MPPI, SPIKE; PMID 18524851, 10644764, 11259609, 9712901, 17145710]; AR [BioGRID, CancerCellMap, HINT, HPRD, Lit-BM-17, NetPath, SPIKE, Wang; PMID 9813067, 967514, 9675141, 16964284, 16713569]; BAG1 [HPRD, SPIKE; PMID 12845674, 16189514]; BRCA1 [HINT, HPRD, SPIKE; PMID 10220405, 10518542, 11521194, 16713569]; BRF1 [BioGRID, HINT, HPRD, MPPI; PMID 11997511, 10330166, 9169441]; CBX4 [HPRD, SPIKE; PMID 11583618, 16189514]; CBX5 [ELM, InnateDB; PMID 10838613, 11484059, 21047797, 15485920]; CDC27 [HPRD, Lit-BM-17; PMID 17187060, 7756179]; CDK14 [HINT, HPRD; PMID 17517622, 19524571]; CEBPA [HPRD, Wang; PMID 10082561]; CEBPB [BioGRID, HINT, HPRD, InnateDB, Lit-BM-17; PMID 11596110, 18628207, 8552662]; CEBPD [HINT, HPRD, InnateDB; PMID 15674331, 20971808, 8946919]; CTBP1 [HINT, HPRD, SPIKE; PMID 33961781, 35016035, 11583618, 16713569]; CUX1 [HPRD, IntAct, Lit-BM-17, SPIKE; PMID 12891711]; CUX1 [HPRD, IntAct, Lit-BM-17, SPIKE; PMID 12891711]; DGKZ [HPRD, SPIKE; PMID 16286473, 17145710]; DNMT1 [HINT, HPRD; PMID 10888886, 11847125]; DYRK1A [HINT, IntAct, Lit-BM-17; PMID 23602568, 32707033]; DYRK1B [HINT, IntAct, Lit-BM-17; PMID 23602568, 32707033]; E2F4 [CancerCellMap, DIP, ELM, HINT, HPRD, IntAct, Lit-BM-17, NetPath, Wang; PMID 8657117, 27567532, 10869426, 16360038, 34591612, 34591642, 9380698, 7958924, 9501179, 9858615, 11027571]; E2F5 [ELM, HINT, IntAct; PMID 12502741, 16360038]; E4F1 [HPRD, Lit-BM-17, SPIKE; PMID 10869426, 16189514]; EID1 [ELM, HINT, HPRD, LMPID, Lit-BM-17, SPIKE; PMID 11073989, 11073990, 35716663, 11223246, 11964378, 15806172, 15949438, 15044952, 16189514]; ELF1 [DIP, ELM, HPRD, LMPID, SPIKE; PMID 8493578, 16189514]; ENC1 [HPRD, SPIKE; PMID 9566959, 16189514]; FOS [HPRD, SPIKE; PMID 8475068, 16189514]; FOXM1 [InnateDB, SPIKE; PMID 15024056, 16913845]; GRB2 [IntAct, Lit-BM-17; PMID 25814554]; GTF3C2 [HPRD, MPPI, SPIKE; PMID 9169441, 16189514]
- Binding partners, no direction known: HBP1 [HINT, HPRD, Lit-BM-17; PMID 23859194, 9178770]; HDAC1 [BioGRID, DIP, ELM, HINT, HPRD, InnateDB, IntAct, KEGG, LMPID, SPIKE, Wang; PMID 10615135, 21900881, 9988677, 22366686, 22615382, 9468139, 9468140, 9724731, 10496602, 16118215, 35716663, 9491888, 10228159, 10734134, 10779361, 10888886, 10891495, 11447271, 11684023, 11896613, 15003538, 15485920, 16766265, 23752268, 29997244, 16189514]; HDAC2 [ELM, HINT, SPIKE, Wang; PMID 10496602, 9468139, 10228159, 11593423]; HDAC3 [HPRD, SPIKE; PMID 12479814, 16189514]; HDAC9 [Cui2007, Wang]; HMGB1 [HPRD, SPIKE; PMID 11748221, 16189514]; ID2 [CancerCellMap, HINT, HPRD, NetPath, SPIKE, Wang; PMID 11034201, 7926730]; KDM5A [DIP, ELM, HINT, HPRD, LMPID, Lit-BM-17; PMID 22615382, 8414517, 1857421, 35716663, 15949438, 7935440, 11358960]; KDM5B [BioGRID, HPRD; PMID 15803180, 21980403]; LIN9 [BioGRID, HINT, HPRD; PMID 15479636, 15538385]; LMNA [BioGRID, HINT, HPRD, SPIKE; PMID 8278403, 29997244, 8058329, 12475961, 16189514]; MCM7 [BioGRID, HINT, HPRD, Lit-BM-17, SPIKE; PMID 9705868, 9566894, 12519773, 16912045, 16189514]; MDM4 [HINT, HPRD, SPIKE; PMID 16510145, 25703327]; MNAT1 [HPRD, SPIKE; PMID 11113200, 16189514]; MORF4L2 [HPRD, SPIKE; PMID 14506250, 17145710]; MRPS18B [DIP, HINT; PMID 18391203, 17086389]; NCOA6 [HPRD, Lit-BM-17, NetPath, SPIKE; PMID 14645241]; NDC80 [ELM, HPRD, SPIKE; PMID 10779342, 18455984, 10409732, 16189514]; PA2G4 [HINT, HPRD, SPIKE; PMID 11268000, 21085677, 16189514]; PAX5 [HPRD, MPPI; PMID 10197586]; PHB1 [HPRD, InnateDB, SPIKE; PMID 10376528, 10523633, 15485920, 16189514]; PIK3R3 [HPRD, SPIKE; PMID 12588990, 16189514]; PML [BioGRID, HPRD, SPIKE; PMID 21205865, 9448006, 16189514]; PPARG [HINT, SPIKE; PMID 12479814, 20971808]; PPIA [HPRD, SPIKE; PMID 12210730, 16189514]; PRDM2 [DIP, ELM, HINT, HPRD, LMPID, Lit-BM-17; PMID 7538672, 25640033, 35716663, 9223517]; PRKRA [HPRD, SPIKE; PMID 9010216, 16189514]; PSMD10 [HINT, HPRD; PMID 11900540, 12525503, 10613832]; PURA [HPRD, MPPI, SPIKE; PMID 7592647]; RACK1 [HPRD, SPIKE; PMID 12761493, 16189514]
- Binding partners, no direction known: RB1 [BioGRID, ELM, HINT, HPRD, IntAct, Lit-BM-17; PMID 8288605, 20223825, 22569856, 11268000, 12502741, 12598654, 16360038, 17974914, 21491492, 9495340]; RBBP4 [HINT, HPRD, SPIKE, Wang; PMID 10734134, 7503932, 8350924, 16189514]; RBBP7 [BioGRID, HINT, HPRD; PMID 2005966, 10220405, 7503932]; RBBP8 [BioGRID, DIP, ELM, HINT, HPRD, LMPID, Lit-BM-17, SPIKE; PMID 16581787, 10449734, 22773103, 17214969, 9721205, 10779361, 16189514]; RBBP9 [ELM, HPRD, LMPID, Lit-BM-17, SPIKE; PMID 19004028, 9697699, 21689726, 16189514]; RFC1 [ELM, LMPID; PMID 11336696]; RING1 [HPRD, SPIKE; PMID 11583618, 16189514]; RNF40 [ELM, HPRD, LMPID, Lit-BM-17; PMID 10944455]; SERPINB2 [HPRD, SPIKE; PMID 12944478, 16189514]; SMARCA2 [ELM, LMPID, Wang; PMID 35716663, 8657132, 9326598]; SMARCA4 [BioGRID, ELM, HINT, HPRD, InnateDB, LMPID, Lit-BM-17, SPIKE; PMID 7923370, 8657132, 12434308, 15485920, 10778858, 17666433, 23438604]; SNAPC1 [HPRD, SPIKE; PMID 11094070, 16189514]; SNAPC3 [HPRD, SPIKE; PMID 11094070, 16189514]; SPIB [HPRD, SPIKE; PMID 10196196, 16189514]; SUV39H1 [HPRD, SPIKE; PMID 11484059, 11533237, 16189514]; THOC1 [HPRD, Lit-BM-17, SPIKE; PMID 7525595, 16189514]; TMPO [HPRD, SPIKE; PMID 12475961, 16713569]; TMPO [HPRD, SPIKE; PMID 12475961, 16713569]; TRAP1 [ELM, HINT, HPRD, LMPID, Lit-BM-17; PMID 8756626, 9312071]; USP4 [ELM, HINT, HPRD, LMPID; PMID 11571651, 21415856, 11571652]; ZBTB16 [HINT, HPRD; PMID 15949438, 18504436]

Intercellular roles and location: intracellular, transmembrane
SIGNOR pathways: Cell cycle: G1/S phase transition; Cell cycle: G2/M phase transition; Luminal Breast Cancer; Malignant Melanoma; Pancreatic ductal adenocarcinoma (PDA); Rhabdomyosarcoma
NetPath pathways: Androgen receptor (AR); B cell receptor (BCR); Fibroblast growth factor-1 (FGF1); Ghrelin; Inhibitor of differentiation (ID); Interleukin-1 (IL-1); Interleukin-11 (IL-11); Interleukin-3 (IL-3); Interleukin-6 (IL-6); Oncostatin-M (OSM); Prolactin; Thyroid-stimulating hormone (TSH); Transforming growth factor beta (TGF-beta) receptor; Tumor necrosis factor (TNF) alpha
SignaLink pathways: Receptor tyrosine kinase